MNXR191939: galactitol:NADP+ 1-oxidoreductase

Reaction: D-galactose (MNXM1108176) + H(+) (MNXM1) + NADPH (MNXM738702) = galactitol (MNXM1233) + NADP(+) (MNXM5)
Mass and charge balanced.
Compounds:
- D-galactose (MNXM1108176; chebi:4139), C6H12O6, charge 0, SMILES OC[C@H]1OC(O)[C@H](O)[C@@H](O)[C@H]1O
- H(+) (MNXM1; mnx:PROTON), H, charge 1, SMILES [H+]
- NADPH (MNXM738702; chebi:57783), C21H26N7O17P3, charge -4, SMILES NC(=O)C1=CN([C@@H]2O[C@H](COP(=O)([O-])OP(=O)([O-])OC[C@H]3O[C@@H](N4C=NC5=C4N=CN=C5N)[C@H](OP(=O)([O-])[O-])[C@@H]3O)[C@@H](O)[C@H]2O)C=CC1
- galactitol (MNXM1233; chebi:16813), C6H14O6, charge 0, SMILES OC[C@@H](O)[C@H](O)[C@H](O)[C@@H](O)CO
- NADP(+) (MNXM5; chebi:58349), C21H25N7O17P3, charge -3, SMILES NC(=O)C1=CC=C[N+]([C@@H]2O[C@H](COP(=O)([O-])OP(=O)([O-])OC[C@H]3O[C@@H](N4C=NC5=C4N=CN=C5N)[C@H](OP(=O)([O-])[O-])[C@@H]3O)[C@@H](O)[C@H]2O)=C1
EC numbers: 1.1.1; 1.1.1.19 (glucuronate reductase); 1.1.1.2 (alcohol dehydrogenase (NADP(+))); 1.1.1.21 (aldose reductase)

The same reaction in each source database:
- KEGG R01095 (galactitol:NADP+ 1-oxidoreductase): D-Galactose + NADPH + H+ <=> Galactitol + NADP+
- MetaCyc RXN-12078: galactitol + NADP+ <=> D-galactopyranose + NADPH + H+
- Rhea 37967: galactitol + NADP(+) = D-galactose + NADPH + H(+)
- SABIO-RK 1357: H+ + NADPH + D-Galactose = NADP+ + Galactitol
- ModelSEED rxn11552 (galactitol:NADP+ 1-oxidoreductase; R01095): NADPH + H+ + Galactose = NADP + Dulcose
